Insect hormone biosynthesis

29 reactions in ModelSEED biochemistry, ordered through shared intermediates.

1. Cholesterol:NADP+ delta7-oxidoreductase (rxn01062): NADP + Cholesterol <=> NADPH + H+ + Provitamin D3. EC 1.3.1.21
2. R08132 (rxn11518): Provitamin D3 => Diketol
3. R08136 (rxn11522): Diketol => 2,22-Dideoxy-3-dehydroecdysone
4. R08138 (rxn11524): 2,22-Dideoxy-3-dehydroecdysone => 3-Dehydro-2-deoxyecdysone
5. R08139 (rxn11525): 3-Dehydro-2-deoxyecdysone => 3-Dehydroecdysone
6. R08140 (rxn11526): NADH + H+ + 3-Dehydroecdysone <=> NAD + 3-Epiecdysone. EC 1.1.1.-; dG'0 -2.2 +/- 0.4 kcal/mol (eQuilibrator)
7. 2-trans,6-trans-farnesol:NADP+ 1-oxidoreductase (rxn02337): NADP + 2-trans,6-trans-Farnesol <=> NADPH + H+ + 2-trans,6-trans-Farnesal. EC 1.1.1.216; dG'0 6.9 +/- 0.3 kcal/mol (eQuilibrator)
8. R08133 (rxn11519): 3beta,5beta-Ketodiol => 2,22-Dideoxyecdysone
9. R08134 (rxn11520): 2,22-Dideoxyecdysone => 2-Deoxyecdysone
10. R08135 (rxn11521): 2-Deoxyecdysone => Ecdysone
11. ecdysone:oxygen 3-oxidoreductase (rxn01707): O2 + Ecdysone => H2O2 + 3-Dehydroecdysone. EC 1.1.3.16
12. R08141 (rxn11527): NADH + H+ + 3-Dehydroecdysone <=> NAD + Ecdysone. EC 1.1.1.-; dG'0 -2.2 +/- 0.4 kcal/mol (eQuilibrator)
13. Ecdysone, hydrogen-donor:oxygen oxidoreductase (20-hydroxylating) (rxn06161): O2 + Ecdysone + AH2 <=> H2O + 20-Hydroxyecdysone + A. EC 1.14.99.22
14. R08143 (rxn11529): 20-Hydroxyecdysone => 20,26-Dihydroxyecdysone. EC 1.14.-.-
15. R08137 (rxn11523): 3beta,5beta-Ketodiol => 2 H+ + Diketol. dG'0 -11.3 +/- 0.6 kcal/mol (eQuilibrator)
16. Farnesyl diphosphate diphosphatase (rxn11530): H2O + Farnesyldiphosphate <=> PPi + Farnesol. EC 3.1.7.1
17. R08145 (rxn11531): Farnesol <=> 2 H+ + Farnesal
18. R08146 (rxn11532): Farnesal <=> Farnesoic acid
19. R08147 (rxn11533): Farnesoic acid <=> Methyl farnesoate
20. R08148 (rxn11534): NADPH + O2 + H+ + Methyl farnesoate => H2O + NADP + Juvenile hormone III. EC 1.14.13.-
21. juvenile hormone III acylhydrolase (rxn11535): H2O + Juvenile hormone III <=> H+ + Methanol + Juvenile hormone III acid. EC 3.1.1.59
22. R08151 (rxn11537): S-Adenosyl-L-methionine + Juvenile hormone III acid <=> S-Adenosyl-homocysteine + Juvenile hormone III. EC 2.1.1.-
23. R08153 (rxn11539): H2O + Juvenile hormone III <=> (10S)-Juvenile hormone III diol
24. R08150 (rxn11536): H2O + (10S)-Juvenile hormone III diol <=> H+ + Methanol + (10S)-Juvenile hormone III acid diol. EC 3.1.1.59
25. R08152 (rxn11538): H2O + Juvenile hormone III acid <=> (10S)-Juvenile hormone III acid diol
26. R08142 (rxn11528): Ecdysone => 26-Hydroxyecdysone. EC 1.-.-.-
27. R08154 (rxn11540): ATP + (10S)-Juvenile hormone III diol <=> ADP + H+ + (10S)-Juvenile hormone III diol phosphate. dG'0 -1.7 +/- 0.4 kcal/mol (eQuilibrator)
28. R08155 (rxn11541): Juvenile hormone III => 12-trans-Hydroxy juvenile hormone III
29. R08156 (rxn11542): Farnesoic acid => Juvenile hormone III acid

Contained in: Biosynthesis of secondary metabolites